Caption: Artistic illustration of primary functions observed for the Bering Strait microbiome as a system in response to additions of algal organic matter (OM). The initial microbiome (Day 0) had a higher abundance of peptides correlating to outer membrane proteins, such as transporters and receptors, and enzymes involved in the C1 metabolic pathway. At day 0, lysed native algal organic matter was added to the incubation experiments yeilding a significant increase in peptides related to cellular growth within the microbiome observed including translation, ATP generation, and glycolysis. By day 6, significant increases in peptides associated with ABC transporters, the uptake and utilization of a range of nitrogen sources, and intracellular nitrogen recycling were identified. These pathways were inherently linked with increased abundances of peptides involved in the TCA cycle, which included increases in metal-binding proteins, GS-GOGAT pathway, and vitamin production. ADP adenosine diphosphate, ATP adenosine triphosphate, AKG alphaketogluterate, LSU large ribosomal subunit, OAA oxaloacetate, GS glutamine synthetase, GOGAT glutamine oxoglutarate aminotransferase (Glutamate synthase), SSU small ribosomal subunit, RBP ribosomal binding proteins, THF tetrahydrofolate
Paper: Metaproteomics reveal that rapid perturbations in organic matter prioritize functional restructuring over taxonomy in western Arctic Ocean microbiomes. Molly P. Mikan, et al. ISME J. 2020 Jan;14(1):39-52. PMC6908719, F5
Pathway figure: Artistic illustration of primary functions observed for the Bering Strait microbiome as a system in response to additions of algal organic matter (OM)
